Caption: The NLRP3 Inflammasome Pathway and Clinical Outcomes. Showing the signaling cascade from intracellular stress to plaque rupture. The top panel details the activation of the NLRP3 complex, leading to the maturation of IL-1β and IL-18 and the initiation of pyroptosis. The bottom panel correlates this inflammatory milieu with matrix degradation, blood–brain barrier (BBB) disruption, and the formation of a vulnerable plaque that results in ischemic stroke
Paper: Current Insights into the Molecular Mechanisms of Intracranial Atherosclerosis and Their Therapeutic Implications. Surasak Komonchan, et al. Int J Mol Sci. 2026 Apr;27(7). PMC13073056, F3
Pathway figure: NLRP3 Inflammasome Pathway and Clinical Outcomes
